Relations of Homo sapiens KISS1 in Comparative Toxicogenomics Database, through Pathway Commons
This database curates links between chemicals and genes. Its gene-to-gene pairs are inferred by rule, often only because both genes are linked to the same chemical, so the cited papers may not show a direct effect.

KISS1 changes the state of AKT1 [PMID 32043704]; CASP3 [PMID 32043704]; MTOR [PMID 32043704]; PIK3R1 [PMID 32043704].
KISS1 controls expression of BAX [PMID 32043704]; BECN1 [PMID 32043704]; LHB [PMID 27900820]; MAP1LC3B [PMID 32043704]; MMP9 [PMID 32043704].
KISS1 is affected by 4,4'-sulfonyldiphenol [PMID 25912373, 26653335, 30893755]; 5-aza-2'-deoxycytidine [PMID 16367923]; N-methyl-4-phenylpyridinium [PMID 24810058]; Resveratrol [PMID 23557933]; aflatoxin B1 [PMID 27153756]; all-trans-retinoic acid [PMID 33167477]; aristolochic acid A [PMID 33212167]; benzo[a]pyrene [PMID 27901495]; beta-naphthoflavone [PMID 32858204]; diazinon [PMID 22964155]; dioxygen [PMID 26516004]; formaldehyde [PMID 28937961]; hydrogen peroxide [PMID 32043704]; lipopolysaccharide [PMID 35953652]; methotrexate [PMID 17400583]; mono(2-ethylhexyl) phthalate [PMID 36695872]; paracetamol [PMID 29067470]; potassium chromate [PMID 22714537]; sevoflurane [PMID 35953652]; testosterone [PMID 33359661]; valproic acid [PMID 29154799].